REL/RELA
Type: complex
Organism: Homo sapiens
Identifier: SIGNOR-C68
Members: RELA, REL

Curated causal relations that act on it:
1. IKBKE (Inhibitor of nuclear factor kappa-B kinase subunit epsilon) up-regulates REL/RELA (complex) by phosphorylation.
  Evidence (PMID 16888014; Homo sapiens): The present results demonstrate that ikkepsilon- and tbk1-mediated phosphorylation of crel in the c-terminal td leads to cytoplasmic dissociation of a crel-ikb_ complex and nuclear accumulation of crel.
2. TBK1 (Serine/threonine-protein kinase TBK1) up-regulates REL/RELA (complex) by phosphorylation.
  Evidence (PMID 16888014; Homo sapiens): The present results demonstrate that ikkepsilon- and tbk1-mediated phosphorylation of crel in the c-terminal td leads to cytoplasmic dissociation of a crel-ikb_ complex and nuclear accumulation of crel.
3. REL (Proto-oncogene c-Rel) is a component of REL/RELA (complex).
  Evidence (PMID 9056676; Homo sapiens, kidney): Tnf-alpha induces the formation of a specific kappab binding complex, mainly composed of nf-kappab subunits rela and c-rel.
4. RELA (Transcription factor p65) is a component of REL/RELA (complex).
  Evidence (PMID 9056676; Homo sapiens, kidney): Tnf-alpha induces the formation of a specific kappab binding complex, mainly composed of nf-kappab subunits rela and c-rel.